MSX2P1 (Homo sapiens): relations recorded in Comparative Toxicogenomics Database

MSX2P1 is affected by O-methyleugenol [PMID 32234424]; aflatoxin B1 [PMID 27153756, 32234424]; aldehyde [PMID 25014914]; all-trans-retinoic acid [PMID 23724009]; benzo[a]pyrene [PMID 27901495, 32234424]; butanal [PMID 26079696]; paracetamol [PMID 22230336]; pentanal [PMID 26079696]; propanal [PMID 26079696]; silicon dioxide [PMID 23806026].